# Bifunctional adenosylcobalamin biosynthesis protein cobU (cobU, b1993, UniProt P0AE76); also called Adenosylcobinamide kinase, Adenosylcobinamide-phosphate guanylyltransferase

Organism: Escherichia coli K-12 MG1655
EC: 2.7.1.156, 2.7.7.62
General function: Involved in nucleotide binding
Specific function: ATP-dependent phosphorylation of adenosylcobinamide and adds GMP to adenosylcobinamide phosphate

## Reactions
Adenosyl cobinamide + Adenosine triphosphate => Adenosine diphosphate + Hydrogen ion + adenosylcobinamide phosphate + ADP
adenosylcobinamide phosphate + Guanosine triphosphate + Hydrogen ion => Pyrophosphate + Adenosylcobinamide-GDP

## Pathways
adenosylcobalamin salvage from cobinamide (PW001884)

## Metabolites
Adenosine triphosphate; Adenosyl cobinamide; Adenosyl cobinamide phosphate; Adenosylcobinamide-GDP; ADP; Guanosine diphosphate; Guanosine triphosphate; Hydrogen ion; Pyrophosphate

## Gene Ontology
Function: adenosylcobinamide kinase activity; binding; catalytic activity; guanylyltransferase activity; kinase activity; nucleotide binding; nucleotidyltransferase activity; transferase activity; transferase activity, transferring phosphorus-containing groups
Process: biosynthetic process; cellular biosynthetic process; cofactor biosynthetic process; metabolic process

## References
PMID 9278503, PMID 16738553, PMID 9097040, PMID 7592411